PpGpp biosynthesis in Aeromonas salmonicida (strain A449)

Class: Purine metabolism

Sub-pathway: ppGpp from GTP
Step 2 of 2: Guanosine-5'-triphosphate,3'-diphosphate pyrophosphatase, gene gppA (ASA_4296), UniProt A4STJ8, EC 3.6.1.40
  guanosine 3'-diphosphate 5'-triphosphate + H2O = guanosine 3',5'-bis(diphosphate) + phosphate + H(+) [RHEA:13073]
  Evidence for the pathway: by sequence model
